Propanoate metabolism in Lactococcus lactis
Subsystem of Koduru2022 - Lactococcus lactis subsp. lactis IL1403 (BioModels MODEL2210190010), a genome-scale metabolic model of Lactococcus lactis. It holds 8 reactions and 6 genes.

1. ATP:acetate phosphotransferase (PPAKr), EC 2.7.2.1
   ATP + Propionate (n-C3:0) <-> ADP + Propanoyl phosphate  (cytoplasm)
   Genes: COBRAProtein19 or COBRAProtein20

2. Phosphate acetyltransferase (PTA2), EC 2.3.1.8
   Phosphate + Propanoyl-CoA <-> Coenzyme_A + Propanoyl phosphate  (cytoplasm)
   Genes: COBRAProtein460

3. propanoyl CoA formate C propanoyltransferase (OBTFL), EC 2.3.1, 2.3.1.54
   2_Oxobutanoate + Coenzyme_A <-> Formate + Propanoyl-CoA  (cytoplasm)
   Genes: COBRAProtein394

4. acetyl-CoA synthase (propionate) (ACS2), EC 6.2.1.17
   ATP + Coenzyme_A + Propionate (n-C3:0) -> AMP + Propanoyl-CoA + Diphosphate  (cytoplasm)
   Genes: COBRAProtein493

5. Methylmalonyl-CoA epimerase (MME), EC 5.1.99.1
   (S)-Methylmalonyl-CoA <-> (R)-Methylmalonyl-CoA  (cytoplasm)
   Genes: COBRAProtein358

6. 2 oxobutanoyl coa phosphotransacetylation (PTAILE)
   2 Methylbutanoyl CoA + Phosphate -> 2 methylbutanoyl p + Coenzyme_A  (cytoplasm)
   Genes: COBRAProtein460

7. isovaleryl coa phosphotransacetylation (PTALEU)
   Isovaleryl_CoA + Phosphate -> Coenzyme_A + isovaleryl_phosphate  (cytoplasm)
   Genes: COBRAProtein460

8. isobutyryl phosphotransacetylase (PTAVAL)
   Isobutyryl_CoA + Phosphate -> Coenzyme_A + isobutyryl_phosphate  (cytoplasm)
   Genes: COBRAProtein460